Usp6nl: innate immunity interactions
Curated in InnateDB. Organism: Mus musculus.

- Zfp322a interacts with Usp6nl (physical association; Usp6nl dna). chromatin immunoprecipitation array, embryonic stem cell line, PMID 24550733